Intervention of HCQ and CQ in the exogenous pathway of antigen presentation: Exogenous antigens that are taken up either by endocytosis or phagocytosis requires fusion with lysosomes for the process of degradation
Mutagenic, Genotoxic and Immunomodulatory effects of Hydroxychloroquine and Chloroquine: a review to evaluate its potential to use as a prophylactic drug against COVID-19. Allan Giri, et al. Genes Environ. 2020;42:25. PMC7462746, F2

Intervention of HCQ and CQ in the exogenous pathway of antigen presentation: Exogenous antigens that are taken up either by endocytosis or phagocytosis requires fusion with lysosomes for the process of degradation. Finally, the degraded antigen fragments are loaded onto the MHC class II molecules for antigen presentation. Lysosomotropic drugs like HCQ and CQ accumulate inside the lysosome and these drugs potentially increase the pH inside and disrupt lysosomal functions
